cyclopenase
Rhea reaction RHEA:74463

Enzyme classification: EC 4.1.99.27, cyclopenase
Equation: (-)-4'-methoxycyclopenine = 4'-methoxyviridicatin + methyl isocyanate + H(+)
Left side:
- (-)-4'-methoxycyclopenine [(−)-4'-methoxycyclopenine]: CHEBI:193535; formula C18H16N2O4, charge 0; SMILES COc1ccc([C@H]2O[C@]23C(=O)Nc2ccccc2C(=O)N3C)cc1
Right side:
- 4'-methoxyviridicatin [4'-methoxyviridicatin(1−)]: CHEBI:193536; formula C16H12NO3, charge -1; SMILES COc1ccc(-c2c([O-])c(=O)[nH]c3ccccc23)cc1
- methyl isocyanate: CHEBI:59059; formula C2H3NO, charge 0; SMILES CN=C=O
- H(+) [hydron]: CHEBI:15378; formula H, charge 1; SMILES [H+]
Reaction SMILES (left to right): COC1=CC=C([C@H]2O[C@]23C(=O)NC2=CC=CC=C2C(=O)N3C)C=C1>>COC1=CC=C(C2=C([O-])C(=O)NC3=CC=CC=C32)C=C1.CN=C=O.[H+]
Status: approved, chemically balanced.
Cross-references: MetaCyc RXN-16982

Enzymes curated in Swiss-Prot (2 proteins, 2 organisms):
- Aspergillus nidulans (strain FGSC A4 / ATCC 38163 / CBS 112.46 / NRRL 194 / M139) (Emericella nidulans): asqI, Cyclopenase asqI (C8VJQ3; physiological direction left-to-right; experimental; PMID:30026518)
- Penicillium thymicola: penL, Cyclopenase penL (A0A1B2CTB9; physiological direction left-to-right; by similarity)

Literature: PMID:30026518
